Organism: Homo sapiens
Source: PhosphoSitePlus regulatory sites

Modified sites with a known effect (2):
- Y107 phosphorylation: LECSLGQyTSIGGLG | domain SNF | function: activity, induced; receptor internalization, altered; intracellular localization | PMID 11555659
- Y317 phosphorylation: NSFHNNVyRDSIIVC | domain SNF | function: activity, induced; receptor internalization, altered; intracellular localization | PMID 11555659

Protein: SLC6A1 (solute carrier family 6 member 1)
Protein type: Membrane protein, integral; Membrane protein, multi-pass; Transporter; Transporter, SLC family
UniProt: P30531
